Reaction: NADH + 2 H(+) + isonicotinate = 4-pyridinecarboxaldehyde + NAD(+) + H2O
Mass and charge balanced.
Compounds:
- NADH (MNXM10; chebi:57945), C21H27N7O14P2, charge -2, SMILES NC(=O)C1=CN([C@@H]2O[C@H](COP(=O)([O-])OP(=O)([O-])OC[C@H]3O[C@@H](N4C=NC5=C4N=CN=C5N)[C@H](O)[C@@H]3O)[C@@H](O)[C@H]2O)C=CC1
- H(+) (MNXM1; mnx:PROTON), H, charge 1, SMILES [H+]
- isonicotinate (MNXM5192; chebi:38186), C6H4NO2, charge -1, SMILES O=C([O-])C1=CC=NC=C1
- 4-pyridinecarboxaldehyde (MNXM163569; metacycM:CPD-22283), C6H5NO, charge 0, SMILES O=CC1=CC=NC=C1
- NAD(+) (MNXM8; chebi:57540), C21H26N7O14P2, charge -1, SMILES NC(=O)C1=CC=C[N+]([C@@H]2O[C@H](COP(=O)([O-])OP(=O)([O-])OC[C@H]3O[C@@H](N4C=NC5=C4N=CN=C5N)[C@H](O)[C@@H]3O)[C@@H](O)[C@H]2O)=C1
- H2O (WATER; mnx:WATER), H2O, charge 0, SMILES [H]O[H]

The same reaction in each source database:
- SABIO-RK: NAD+ + H2O + Pyridine-4-aldehyde = NADH + H+ + Isonicotinic acid

Names: aldehyde dehydrogenase [NAD(P)(+)]
EC numbers: 1.2.1.5 (aldehyde dehydrogenase [NAD(P)(+)])
Source identifiers: SABIO-RK 10225
MetaNetX MNXR129534
